# SGK1
Type: protein
Organism: Homo sapiens
Identifier: O00141
Protein name: Serine/threonine-protein kinase Sgk1

Targets:
1. SGK1 down-regulates GLI1 by binding. PMID 25790864
2. SGK1 down-regulates SMO by binding. PMID 25790864
3. SGK1 up-regulates the activity of CHUK by phosphorylation at Thr23. PMID 19088076
4. SGK1 up-regulates FBXW7 by phosphorylation at Ser227. PMID 21147854
5. SGK1 up-regulates the activity of MAPK1 by phosphorylation at Ser29. PMID 19447520
6. SGK1 up-regulates NDRG1 by phosphorylation at Thr356, Thr346, Thr366. PMID 18787837
7. SGK1 up-regulates NDRG2 by phosphorylation at Thr348, Thr330, Ser332. PMID 15461589
8. SGK1 up-regulates NEDD4L by phosphorylation at Ser342. PMID 11742982
9. SGK1 up-regulates the activity of NR3C1 by phosphorylation at Ser211, Ser203. PMID 23650397
10. SGK1 up-regulates the activity of SLC1A3 by phosphorylation at Thr482. PMID 12911626
11. SGK1 up-regulates the activity of SLC2A4 by phosphorylation at Ser274. PMID 17382906
12. SGK1 up-regulates the activity of SLC9A1 by phosphorylation at Ser703. PMID 25270604
13. SGK1 up-regulates the activity of SLC9A3 by phosphorylation at Ser663. PMID 21054167
14. SGK1 up-regulates the activity of SP1 by phosphorylation. PMID 28358001
15. SGK1 up-regulates the activity of STAT1 by phosphorylation. PMID 30382187
16. SGK1 up-regulates the activity of TRPV4 by phosphorylation at Ser824. PMID 25972993
17. SGK1 up-regulates the activity of WNK4 by phosphorylation at Ser1201. PMID 23054253
18. SGK1 down-regulates the activity of APBB1 by phosphorylation at Ser610. PMID 26188042
19. SGK1 down-regulates the activity of BRAF by phosphorylation. PMID 11410590
20. SGK1 down-regulates the activity of CDKN1B by phosphorylation at Thr198. PMID 18570873
21. SGK1 down-regulates CDKN1B by phosphorylation at Thr157. PMID 18570873
22. SGK1 down-regulates the activity of FOXO (protein family) by phosphorylation at Ser315, Thr32, Ser253. PMID 11154281
23. SGK1 down-regulates the activity of FOXO1 by phosphorylation at Thr24. PMID 19965929
24. SGK1 down-regulates the activity of FOXO3 by phosphorylation at Ser315, Ser253, Thr32. PMID 11154281
25. SGK1 down-regulates HTT by phosphorylation at Ser419. PMID 14725621
26. SGK1 down-regulates the activity of KMT2D by phosphorylation at Ser1331. PMID 30943409
27. SGK1 down-regulates the activity of MAP3K3 by phosphorylation at Ser166, Ser337. PMID 12761204, PMID 12392720, PMID 12761205
28. SGK1 down-regulates MAPT by phosphorylation at Ser214. PMID 16982696
29. SGK1 down-regulates the activity of MKNK1 by phosphorylation at Ser353, Ser352. PMID 28545025
30. SGK1 down-regulates the activity of MLLT3 by phosphorylation. PMID 25817867
31. SGK1 destabilizes NCSTN by phosphorylation at Ser437. PMID 22590650
32. SGK1 down-regulates the quantity of NCSTN by phosphorylation at Ser437. PMID 22590650
33. SGK1 down-regulates NDRG1 by phosphorylation at Ser330. PMID 20416281
34. SGK1 down-regulates the activity of NEDD4L by phosphorylation at Thr383. PMID 12911626, PMID 15586017
35. SGK1 down-regulates NEDD4L by phosphorylation at Ser448. PMID 15677482
36. SGK1 down-regulates the activity of TSC2 by phosphorylation at Ser1132, Ser1130. PMID 27451907
37. SGK1 down-regulates the quantity of VDAC1 by phosphorylation at Ser104. PMID 30929899
38. SGK1 down-regulates the activity of WNK4 by phosphorylation at Ser1190, Ser1217. PMID 27517916